Curated chemical-gene interactions, Comparative Toxicogenomics Database
Organism: Rattus norvegicus

Interactions in context:
- the compound inhibits the reaction [Methotrexate results in decreased expression of ABCC2 protein] (PMID 16925582)
- [Methotrexate co-treated with the compound] results in increased expression of AXIN2 mRNA (PMID 25187349)
- [Methotrexate co-treated with the compound] results in increased expression of BGLAP mRNA (PMID 25187349)
- [Fluorouracil co-treated with the compound co-treated with 1,2-Dimethylhydrazine] results in increased expression of CAT protein (PMID 32524861)
- [Methotrexate co-treated with the compound] results in increased expression of CCND1 mRNA (PMID 25187349)
- [Methotrexate co-treated with the compound] results in increased expression of CTNNB1 protein (PMID 25187349)
- the compound affects the reaction [Methotrexate results in decreased expression of CYP11A1 mRNA] (PMID 21213337)
- the compound affects the reaction [Methotrexate results in decreased expression of CYP11A1 protein] (PMID 21213337)
- the compound inhibits the reaction [Methotrexate results in increased expression of FABP4 protein] (PMID 25187349)
- the compound affects the reaction [Methotrexate results in increased expression of FSHB protein] (PMID 21213337)
- the compound inhibits the reaction [Methotrexate results in decreased activity of G6PD protein] (PMID 21213337)
- [Methotrexate co-treated with the compound] results in increased expression of LEF1 mRNA (PMID 25187349)
- the compound affects the reaction [Methotrexate results in increased expression of LHB protein] (PMID 21213337)
- [Methotrexate co-treated with the compound] results in increased expression of PPARG mRNA (PMID 25187349)
- [Methotrexate co-treated with the compound] results in increased expression of PPARG protein (PMID 25187349)
- the compound inhibits the reaction [Methotrexate results in increased expression of SFRP1 mRNA] (PMID 25187349)
- the compound inhibits the reaction [Methotrexate results in increased expression of SFRP1 protein] (PMID 25187349)
- the compound inhibits the reaction [Methotrexate results in decreased expression of SLC22A6 protein] (PMID 16925582)
- the compound inhibits the reaction [Methotrexate results in decreased expression of SLC22A8 protein] (PMID 16925582)
- [Methotrexate co-treated with the compound] results in increased expression of SP7 mRNA (PMID 25187349)
- the compound affects the reaction [Methotrexate results in decreased expression of STAR mRNA] (PMID 21213337)
- the compound affects the reaction [Methotrexate results in decreased expression of STAR protein] (PMID 21213337)
- [Methotrexate co-treated with the compound] results in increased expression of WNT10B mRNA (PMID 25187349)

Effects on cell and tissue processes:
- [Methotrexate co-treated with the compound] results in increased canonical Wnt signaling pathway involved in mesenchymal stem cell differentiation, in Bone Marrow (PMID 25187349)
- [Fluorouracil co-treated with the compound co-treated with 1,2-Dimethylhydrazine] results in increased detection of oxidative stress, in Colon (PMID 32524861)
- [[Fluorouracil co-treated with the compound co-treated with 1,2-Dimethylhydrazine] results in increased detection of oxidative stress] which results in increased abundance of Malondialdehyde, in Colon (PMID 32524861)
- [[Fluorouracil co-treated with the compound co-treated with 1,2-Dimethylhydrazine] results in increased detection of oxidative stress] which results in increased protein oxidation, in Colon (PMID 32524861)
- [Fluorouracil co-treated with the compound co-treated with 1,2-Dimethylhydrazine] results in increased pH reduction, in Colon (PMID 32524861)
- the compound inhibits the reaction [Methotrexate results in increased positive regulation of adipose tissue development], in Bone Marrow (PMID 25187349)
- [Fluorouracil co-treated with the compound co-treated with 1,2-Dimethylhydrazine] affects regulation of heart rate, in Heart (PMID 32524861)

Compound: Leucovorin (MeSH D002955)
